Quetiapine Fumarate
Homo sapiens, Comparative Toxicogenomics Database, MeSH D000069348

Quetiapine Fumarate results in decreased activity of protein:
- ABCB1 (PMID 16810505)
- KCNH2 (PMID 28551711)
- MPO (PMID 35575633)

Quetiapine Fumarate results in decreased expression of protein:
- PRL (PMID 18063941)

Quetiapine Fumarate results in increased secretion of protein:
- PRL (PMID 16379509)

Interactions in context:
- Quetiapine Fumarate inhibits the reaction [ABCG2 protein results in increased transport of Mitoxantrone] (PMID 18834354)
- Carbamazepine promotes the reaction [CYP3A4 protein results in increased metabolism of and results in decreased abundance of Quetiapine Fumarate] (PMID 16390352)
- CYP3A4 protein results in increased metabolism of and results in decreased abundance of Quetiapine Fumarate (PMID 16390352)
- Ketoconazole inhibits the reaction [CYP3A4 protein results in increased metabolism of and results in decreased abundance of Quetiapine Fumarate] (PMID 16390352)
- Quetiapine Fumarate inhibits the reaction [Ketanserin binds to HTR2A protein] (PMID 16314884)
- Quetiapine Fumarate inhibits the reaction [KCNH2 protein results in increased transport of Thallium] (PMID 21158687)
- MPO protein affects the oxidation of Quetiapine Fumarate (PMID 35575633)
- Quetiapine Fumarate inhibits the reaction [MPO protein results in increased abundance of Hypochlorous Acid] (PMID 35575633)
- Quetiapine Fumarate inhibits the reaction [[MPO protein results in increased metabolism of chlorodimedone] which results in increased abundance of Hypochlorous Acid] (PMID 35575633)
- Quetiapine Fumarate inhibits the reaction [SLC22A5 protein results in increased uptake of Carnitine] (PMID 30465787)

Effects on cell and tissue processes:
- Quetiapine Fumarate results in decreased membrane lipid catabolic process, in Plasma (PMID 21422766)
- Quetiapine Fumarate results in decreased response to oxidative stress, in Plasma (PMID 21422766)
- [Anticonvulsants affects xenobiotic metabolic process] which affects the metabolism of and affects the abundance of Quetiapine Fumarate (PMID 25745819)
